Organism: Saccharomyces cerevisiae S288C
Source: Saccharomyces Genome Database

Targets (136):
- ERP2 (YAL007C), Erp2p: microarray RNA expression level
- CDC19 (YAL038W), pyruvate kinase CDC19: chromatin immunoprecipitation-chip
- CYC3 (YAL039C), holocytochrome c synthase CYC3: chromatin immunoprecipitation-chip
- YAR009C, truncated gag-pol fusion protein: microarray RNA expression level
- YAR010C, gag protein: microarray RNA expression level
- YBL005W-A, gag protein: microarray RNA expression level
- YBL005W-B, gag-pol fusion protein: microarray RNA expression level
- FUS3 (YBL016W), mitogen-activated serine/threonine-protein kinase FUS3: chromatin immunoprecipitation-chip
- PEP1 (YBL017C), type I sorting receptor: chromatin immunoprecipitation-chip
- IAI11 (YBL059W), Iai11p: microarray RNA expression level
- NTH2 (YBR001C), alpha,alpha-trehalase NTH2: microarray RNA expression level
- HHF1 (YBR009C), histone H4: microarray RNA expression level
- YBR012W-A, gag protein: microarray RNA expression level
- ATP3 (YBR039W), F1F0 ATP synthase subunit gamma: chromatin immunoprecipitation-chip
- HSL7 (YBR133C), protein arginine N-methyltransferase: chromatin immunoprecipitation-chip
- CKS1 (YBR135W), cyclin-dependent protein kinase regulatory subunit CKS1: chromatin immunoprecipitation-chip
- YCL007C: microarray RNA expression level
- LEU2 (YCL018W), 3-isopropylmalate dehydrogenase: microarray RNA expression level
- YCL020W, gag protein: microarray RNA expression level
- GLK1 (YCL040W), glucokinase: microarray RNA expression level
- ADP1 (YCR011C), putative ATP-dependent permease ADP1: chromatin immunoprecipitation-chip
- PGK1 (YCR012W), phosphoglycerate kinase: chromatin immunoprecipitation-chip
- YCR013C: microarray RNA expression level
- YCR087C-A, uncharacterized protein: chromatin immunoprecipitation-chip
- ABP1 (YCR088W), Abp1p: chromatin immunoprecipitation-chip
- LHP1 (YDL051W), tRNA maturation protein LHP1: chromatin immunoprecipitation-chip
- SLC1 (YDL052C), 1-acylglycerol-3-phosphate O-acyltransferase SLC1: chromatin immunoprecipitation-chip
- PMT1 (YDL095W), dolichyl-phosphate-mannose-protein mannosyltransferase PMT1: microarray RNA expression level
- RPL35B (YDL136W), 60S ribosomal protein uL29 RPL35B: microarray RNA expression level
- RPL41A (YDL184C), 60S ribosomal protein eL41 RPL41A: microarray RNA expression level
- ARF1 (YDL192W), Arf family GTPase ARF1: microarray RNA expression level
- YDR034C-C, gag protein: microarray RNA expression level
- YDR034C-D, gag-pol fusion protein: microarray RNA expression level
- YDR098C-A, gag protein: microarray RNA expression level
- YDR098C-B, gag-pol fusion protein: microarray RNA expression level
- RPA14 (YDR156W), DNA-directed RNA polymerase I subunit RPA14: microarray RNA expression level
- YDR170W-A, gag protein: microarray RNA expression level
- YDR261C-C, gag protein: microarray RNA expression level
- YDR261C-D, gag-pol fusion protein: microarray RNA expression level
- PHM6 (YDR281C), Phm6p: microarray RNA expression level
- YDR316W-A, gag protein: microarray RNA expression level
- YDR316W-B, gag-pol fusion protein: microarray RNA expression level
- YDR365W-A, gag protein: microarray RNA expression level
- YDR365W-B, gag-pol fusion protein: microarray RNA expression level
- RPL27B (YDR471W), 60S ribosomal protein eL27 RPL27B: microarray RNA expression level
- SMT3 (YDR510W), SUMO family protein SMT3: microarray RNA expression level
- AGE1 (YDR524C), GTPase-activating protein AGE1: microarray RNA expression level
- RIP1 (YEL024W), ubiquinol--cytochrome-c reductase catalytic subunit RIP1: microarray RNA expression level
- BOI2 (YER114C), Boi2p: chromatin immunoprecipitation-chip
- YER137C-A, gag protein: microarray RNA expression level
- YER159C-A, gag protein: microarray RNA expression level
- BMH1 (YER177W), 14-3-3 family protein BMH1: chromatin immunoprecipitation-chip
- YFL002W-A, gag-pol fusion protein: microarray RNA expression level
- YFL002W-B, gag protein: microarray RNA expression level
- MET10 (YFR030W), sulfite reductase subunit alpha: chromatin immunoprecipitation-chip
- LEU1 (YGL009C), 3-isopropylmalate dehydratase LEU1: microarray RNA expression level
- COX13 (YGL191W), cytochrome c oxidase subunit VIa: microarray RNA expression level
- ADH4 (YGL256W), alcohol dehydrogenase ADH4: chromatin immunoprecipitation-chip
- MNT2 (YGL257C), alpha-1,3-mannosyltransferase MNT2: chromatin immunoprecipitation-chip
- YGR038C-A, gag protein: microarray RNA expression level
- YGR161C-C, gag protein: microarray RNA expression level
- YGR161C-D, gag-pol fusion protein: microarray RNA expression level
- YGR161W-A, gag protein: microarray RNA expression level
- HSV2 (YGR223C), phosphatidylinositol-3,5-bisphosphate binding protein HSV2: chromatin immunoprecipitation-chip
- AZR1 (YGR224W), azole transporter: chromatin immunoprecipitation-chip
- PXR1 (YGR280C), telomerase inhibitor: microarray RNA expression level
- AIM17 (YHL021C), Aim17p: microarray RNA expression level
- SRB2 (YHR041C), Srb2p: chromatin immunoprecipitation-chip
- NCP1 (YHR042W), NADPH--hemoprotein reductase: chromatin immunoprecipitation-chip
- GAR1 (YHR089C), H/ACA snoRNP pseudouridylase subunit GAR1: chromatin immunoprecipitation-chip
- SPL2 (YHR136C), Spl2p: microarray RNA expression level
- YHR214C-B, gag-pol fusion protein: microarray RNA expression level
- YHR214C-C, gag protein: microarray RNA expression level
- EMC5 (YIL027C), Emc5p: microarray RNA expression level
- YIL082W: microarray RNA expression level
- TDH2 (YJR009C), glyceraldehyde-3-phosphate dehydrogenase (phosphorylating) TDH2: chromatin immunoprecipitation-chip
- MET3 (YJR010W), sulfate adenylyltransferase: chromatin immunoprecipitation-chip
- YJR026W, gag protein: microarray RNA expression level
- YJR028W, gag protein: microarray RNA expression level
- YJR029W, gag-pol fusion protein: microarray RNA expression level
- EMC2 (YJR088C), Emc2p: chromatin immunoprecipitation-chip
- BIR1 (YJR089W), survivin: chromatin immunoprecipitation-chip
- MET5 (YJR137C), sulfite reductase (NADPH) subunit beta: chromatin immunoprecipitation-chip
- IML1 (YJR138W), GTPase-activating protein IML1: chromatin immunoprecipitation-chip
- BAT2 (YJR148W), branched-chain-amino-acid transaminase BAT2: microarray RNA expression level
- SFT1 (YKL006C-A), Sft1p: microarray RNA expression level
- PUT3 (YKL015W), Put3p: chromatin immunoprecipitation-chip
- ATP7 (YKL016C), F1F0 ATP synthase subunit d: chromatin immunoprecipitation-chip
- FBA1 (YKL060C), fructose-bisphosphate aldolase FBA1: chromatin immunoprecipitation-chip
- YKL177W: microarray RNA expression level
- STE3 (YKL178C), Ste3p: microarray RNA expression level
- PTR2 (YKR093W), Ptr2p: microarray RNA expression level
- LMO1 (YLL007C), Lmo1p: microarray RNA expression level
- YLR035C-A, gag-pol fusion protein: microarray RNA expression level
- YLR157C-A, gag protein: microarray RNA expression level
- YLR157C-B, gag-pol fusion protein: microarray RNA expression level
- YLR227W-A, gag protein: microarray RNA expression level
- YLR256W-A, gag protein: microarray RNA expression level
- TMA7 (YLR262C-A), Tma7p: microarray RNA expression level
- MET17 (YLR303W), bifunctional cysteine synthase/O-acetylhomoserine aminocarboxypropyltransferase MET17: microarray RNA expression level
- RPS25B (YLR333C), 40S ribosomal protein eS25 RPS25B: microarray RNA expression level
- YLR463C: microarray RNA expression level
- BSC3 (YLR465C), Dubious open reading frame; unlikely to encode a functional protein, based on available experimental and comparative sequence data; not conserved in closely related Saccharomyces species; 100% of YLR465C overlaps the uncharacterized ORF YLR464W and 86% of YLR465C overlaps the verified gene YRF1-4: microarray RNA expression level
- YRF1-5 (YLR467W), Y' element ATP-dependent helicase protein 1 copy 5: microarray RNA expression level
- YML039W, gag-pol fusion protein: microarray RNA expression level
- YML045W, gag-pol fusion protein: microarray RNA expression level
- YML045W-A, gag protein: microarray RNA expression level
- YMR045C, gag-pol fusion protein: microarray RNA expression level
- YMR046C, gag protein: microarray RNA expression level
- YMR050C, gag-pol fusion protein: microarray RNA expression level
- YMR051C, gag protein: microarray RNA expression level
- YMR196W, uncharacterized protein: chromatin immunoprecipitation-chip
- ATM1 (YMR301C), ATP-binding cassette Fe/S cluster precursor transporter ATM1: chromatin immunoprecipitation-chip
- YNL054W-B, gag-pol fusion protein: microarray RNA expression level
- NOP15 (YNL110C), rRNA-binding ribosome biosynthesis protein NOP15: microarray RNA expression level
- MRX7 (YNL211C), Mrx7p: microarray RNA expression level
- CSL4 (YNL232W), exosome non-catalytic core subunit CSL4: chromatin immunoprecipitation-chip
- YNL284C-A, gag protein: microarray RNA expression level
- YNL284C-B, gag-pol fusion protein: microarray RNA expression level
- AGA1 (YNR044W), Aga1p: microarray RNA expression level
- BRE5 (YNR051C), Bre5p: chromatin immunoprecipitation-chip
- MET22 (YOL064C), 3'(2'),5'-bisphosphate nucleotidase: chromatin immunoprecipitation-chip
- YOL103W-A, gag protein: microarray RNA expression level
- YOL103W-B, gag-pol fusion protein: microarray RNA expression level
- RPL25 (YOL127W), 60S ribosomal protein uL23 RPL25: microarray RNA expression level
- RIB4 (YOL143C), lumazine synthase RIB4: microarray RNA expression level
- CSS3 (YOL159C), Css3p: microarray RNA expression level
- SPP2 (YOR148C), spliceosome ATPase-activating subunit SPP2: microarray RNA expression level
- YOR192C-A, gag protein: microarray RNA expression level
- YOR192C-B, gag-pol fusion protein: microarray RNA expression level
- ALD6 (YPL061W), aldehyde dehydrogenase (NADP(+)) ALD6: microarray RNA expression level
- YPL142C: microarray RNA expression level
- HRR25 (YPL204W), serine/threonine protein kinase HRR25: chromatin immunoprecipitation-chip
- PGC1 (YPL206C), phosphatidylglycerol phospholipase: chromatin immunoprecipitation-chip
- YPL257W-A, gag protein: microarray RNA expression level
- YPR158W-B, gag-pol fusion protein: microarray RNA expression level

Regulator: TYE7
Regulator gene: YOR344C, Tye7p
